RB1: innate immunity interactions
Curated in InnateDB. Organism: Homo sapiens.

- RB1 physically associates with HDAC1 (physical association). anti bait coimmunoprecipitation, T cell, T-lymphocyte cell line, PMID 9468139